# CGB5
Organism: Homo sapiens

Receptors in cell-cell communication lists:
- LHCGR (Lutropin-choriogonadotropic hormone receptor): listed by CellTalkDB, ConnectomeDB2025, Qiao 2014; PMID 26441830, 12727981